Organism: Escherichia coli (strain K12 / DH10B)

Sub-pathway: D-glycerate from galactarate
Step 2 of 3: 5-keto-4-deoxy-D-glucarate aldolase, gene garL (ECDH10B_3299), UniProt B1XGT9, EC 4.1.2.20
  5-dehydro-4-deoxy-D-glucarate = 2-hydroxy-3-oxopropanoate + pyruvate [RHEA:27726]
  2-dehydro-3-deoxy-D-glucarate = 2-hydroxy-3-oxopropanoate + pyruvate [RHEA:10268]
  Cofactors: Mg(2+)
  Evidence for the pathway: by sequence model

Pathway: galactarate degradation (carbohydrate acid metabolism) in Escherichia coli (strain K12 / DH10B).
